Organism: Anoxybacillus flavithermus (strain DSM 21510 / WK1)

Sub-pathway: malonyl-CoA from acetyl-CoA
Step 1 of 1: Acetyl-coenzyme A carboxylase carboxyl transferase subunit alpha, gene accA (Aflv_0498), UniProt B7GGT0, EC 2.1.3.15
  N(6)-carboxybiotinyl-L-lysyl-[protein] + acetyl-CoA = N(6)-biotinyl-L-lysyl-[protein] + malonyl-CoA [RHEA:54728]
  Location: Cytoplasm
  Function: Component of the acetyl coenzyme A carboxylase (ACC) complex. First, biotin carboxylase catalyzes the carboxylation of biotin on its carrier protein (BCCP) and then the CO(2) group is transferred by the carboxyltransferase to acetyl-CoA to form malonyl-CoA.
  Evidence for the pathway: by sequence model
Step 1 of 1: Acetyl-coenzyme A carboxylase carboxyl transferase subunit beta, gene accD (Aflv_0497), UniProt B7GGS9, EC 2.1.3.15
  N(6)-carboxybiotinyl-L-lysyl-[protein] + acetyl-CoA = N(6)-biotinyl-L-lysyl-[protein] + malonyl-CoA [RHEA:54728]
  Cofactors: Zn(2+)
  Location: Cytoplasm
  Evidence for the pathway: by sequence model

Pathway: malonyl-CoA biosynthesis (lipid metabolism) in Anoxybacillus flavithermus (strain DSM 21510 / WK1).
